A lipid-related gene of Mus musculus (LIPID MAPS Proteome Database).

EC Number: 3.1.1.3
Catalytic Activity: Triacylglycerol + H(2)O = diacylglycerol + a carboxylate. {ECO:0000269 PubMed:19654421}.
Function: Displays cellular triglyceride lipase activity in liver, increases the levels of intracellular fatty acids derived from the hydrolysis of newly formed triglyceride stores and plays a role in very low-density lipoprotein assembly (By similarity). Displays serine esterase activity in liver. Deacetylates a variety of arylacetamide substrates, including xenobiotic compounds and procarcinogens, converting them to the primary arylamide compounds and increasing their toxicity. {ECO:0000250, ECO:0000269 PubMed:19654421, ECO:0000269 PubMed:22207054}.
Ptm: N-glycosylated. {ECO:0000269 PubMed:19654421}.
Similarity: Belongs to the 'GDXG' lipolytic enzyme family. {ECO:0000305}.
Subcellular Location: Endoplasmic reticulum membrane {ECO:0000269 PubMed:19654421}; Single-pass type II membrane protein {ECO:0000269 PubMed:19654421}. Microsome membrane {ECO:0000250}; Single-pass type II membrane protein {ECO:0000250}.
Tissue Specificity: Highest levels in liver with lower levels in jejunum and kidney. {ECO:0000269 PubMed:19654421, ECO:0000269 PubMed:22207054}.
GO function: deacetylase activity (ISS); lipase activity (TAS); serine hydrolase activity (IDA); triglyceride lipase activity (IDA)
GO process: positive regulation of triglyceride catabolic process (IDA)
GO component: endoplasmic reticulum membrane (IDA); integral component of membrane (IEA)
Domains: Alpha/Beta hydrolase fold; Alpha/beta hydrolase fold-3; Arylacetamide deacetylase; Lipase, GDXG, active site

Together, these records describe Aadac, arylacetamide deacetylase (esterase) (Mus musculus).